EC 7.5.2.5: ABC-type lipopolysaccharide transporter (BRENDA) (part 2 of 2)

Expression:
- up-regulated (the C-term LptC mutation reduces the stability of the overall LptB2FGC complex, so increased LptB expression compensates by shifting the binding equilibrium in favor of the LptB2FG complex); Escherichia coli, Pseudomonas aeruginosa, Neisseria meningitidis serogroup B / serotype 15 [Hicks 2018]

Localisation:
- inner membrane; Escherichia coli, Pseudomonas aeruginosa, Neisseria meningitidis serogroup B / serotype 15, Enterobacter cloacae, Klebsiella pneumoniae [Suits 2008, Zhang 2016, Hicks 2018, Verma 2022]
- inner membrane (as LptB2FGC enzyme complex, residue F90 is essential for proper formation of the Lpt inner membrane complex, transmembrane complex. The groove region of LptB is essential for interaction with inner membrane partners); Escherichia coli [Sherman 2014]
- inner membrane (the inner membrane proteins LptB, LptC, LptF, and LptG form a complex); Neisseria meningitidis serogroup B / serotype 15 [Bos 2011]
- membrane; Vibrio cholerae [Ward 2012]

Variants:
- amorphadiene, the precursor of antimalarial drug artemisinin from Artemisia annua, is secreted from Escherichia coli cells overexpressing the biosynthetic pathway. The overexpression of transporters in the lipopolysaccharide transport system (msbA, lptD, lptCABFG) improves amorphadiene (AD) production. AD production in both early stage (8 h) and final stage (24 h) is increased by more than twofold in the strains that overexpress lptCABFG or msbA. But co-overexpression of LptCABFG and LptD or LptD and TolC does not enhance AD-specific production synergistically, despite the fact that the AD titer is increased mainly due to the increased cell density, overview; Escherichia coli [Zhang 2016]
- construction of a several HB-1DELTAlptB lptB deletion mutants, phenotypes, overview. The expression of PagL in the lptH, lptC, lptF, and lptG mutants does not affect LPS mobility, demonstrating that the residual LPS present in these strains does not reach the cell surface. PagL is an outer membrane (OM) enzyme that can remove an acyl chain from LPS when LPS is present at its proper location, i.e. the outer leaflet of the OM; Neisseria meningitidis serogroup B / serotype 15 [Bos 2011]
- construction of chromosomal deletion of lptB and replacement with a kanamycin-resistance cassette (DELTAlptB:: kan allele), where the region from the second codon to the stop codon of lptB is deleted; Escherichia coli [Sherman 2014]
- E163Q (site-directed mutagenesis, catalytically inactive variant, introduction of plasmid-encoded LptBE163Q-His8 variant into the wild-type strain results in increased outer membrane permeability, dominant-negative phenotype); Escherichia coli [Sherman 2014]
- F90A (site-directed mutagenesis, catalytically inactive variant, the F90A variant cannot form a stable complex with the Lpt-inner membrane components); Escherichia coli [Sherman 2014]
- F90Y (site-directed mutagenesis, the LptB and LptB-His8 F90Y variants are functional in vivo); Escherichia coli [Sherman 2014]
- H195A (site-directed mutagenesis, catalytically inactive variant, introduction of plasmid-encoded LptB-H195A-His8 variant into the wild-type strain results in increased outer membrane permeability, dominant-negative phenotype); Escherichia coli [Sherman 2014]

Subunits:
- LptB possesses an overall fold resembling that of nucleoside triphosphate-binding (NBD) structures. It contains the canonical L-shaped architecture composed of a RecA-like alpha/beta-ATPase domain and a structurally diverse alpha-helical domain. The RecA-like domain contains the Walker A and Walker B motifs present in many NBD proteins. This domain also furnishes Mg2+- and nucleotide-binding motifs specific to ABC proteins, namely, the Q-loop, which links the more highly conserved alpha/beta-ATPase domain to the alpha-helical domain, and the switch region, which contains the conserved H195; Escherichia coli [Sherman 2014]
- homodimer; Vibrio cholerae [Ward 2012]

Crystal structure:
- analysis of the crystal structures of the LptB2FG tetramer; Escherichia coli, Pseudomonas aeruginosa, Neisseria meningitidis serogroup B / serotype 15 [Hicks 2018]
- crystal structures of recombinant His-tagged LptB pre- and post-ATP hydrolysis, for native enzyme: mixing of 0.001 ml of 7-10 mg/mL protein in 10% v/v glycerol, 2.5 mM ATP, 2.5 mM MgCl2, 150 mM NaCl, and 20 mM Tris, pH 8.0, with 0.001 ml of reservoir solution containing 0.1 M MES, pH 6.5, and 30% w/v PEG 4000, and for SeMet-LptB-His enzyme: mixing of 0.002 ml of 7-10 mg/mL protein in 10% v/v glycerol, 2.5 mM ATP, 2.5 mM MgCl2, 150 mM NaCl, and 20 mM Tris, pH 8.0, with 0.001 ml of reservoir solution composed of 0.1 M MES, pH 6.5, and 31% w/v PEG 4000, room temperature, several days, X-ray diffraction structure determination and analysis, molecular replacement using the native LptB-Mg2+-ADP structure as the search model; Escherichia coli [Sherman 2014]
- enzyme in complex with inhibitors (S,E)-3-(7-(1-(2,6-dichloro-3-fluorophenyl)ethoxy)-1-methylnaphthalen-2-yl)acrylic acid or (S,E)-3-(6-(1-(3-amino-2,6-dichlorophenyl)ethoxy)-4-cyclopropylquinolin-3-yl)acrylic acid, hanging drop vapor diffusion method; Enterobacter cloacae, Escherichia coli, Klebsiella pneumoniae [Verma 2022]

Cloning:
- gene lptB, genetic organization, overview; Neisseria meningitidis serogroup B / serotype 15 [Bos 2011]
- gene lptB, recombinant expression of His8-tagged wild-type and mutant LptB enzymes and of His6-tagged LptB-LptFG in Escherichia coli strain DH5alpha and in Escherichia coli KRX cells from different plasmid constructions, recombinant expression of selenomethionine-labeled enzyme from Escherichia coli strain BL21(DE3); Escherichia coli [Sherman 2014]
- gene lptB, the gene belongs to the lipopolysaccharide transport system encoded by operon lptCABFG, overexpression of the lptCABFG operon in Escherichia coli strain K12 MG1655 DELTArecADELTAendA DE3, co-overexpression of LptCABFG and LptD or LptD and TolC, all genes and operons are inserted into modified RK2 (amp) plasmid with the Pm promoter replaced with TM1 promoter, quantitative real-time PCR expression analysis; Escherichia coli [Zhang 2016]

Purification:
- active recombinant His8-tagged wild-type and mutant LptB enzymes and His6-tagged LptB-LptFG from Escherichia coli strains for activity assays and crystallization are purified by ultracentrifugation, nickel affinity chromatography, ultrafiltration, and gel filtration, recombinant His6/8-tagged enzyme for immunoblotting is purified from Escherichia coli by ultracentrifugation, nickel affinity chromatography, trichloroacetate precipitation and acetone wash, boiling, and SDS-PAGE; Escherichia coli [Sherman 2014]

Names used:
- lptB; Escherichia coli, Pseudomonas aeruginosa, Neisseria meningitidis serogroup B / serotype 15 [Zhang 2016, Hicks 2018, Bos 2011, Sherman 2014]
- MsbA; Escherichia coli, Vibrio cholerae, Enterobacter cloacae, Klebsiella pneumoniae [Suits 2008, Ward 2012, Verma 2022]

References:
[Suits 2008] Suits, M.D.; Sperandeo, P.; Deho, G.; Polissi, A.; Jia, Z. Novel structure of the conserved gram-negative lipopolysaccharide transport protein A and mutagenesis analysis (2008), J. Mol. Biol., 380, 476-488.
[Ward 2012] Ward, A.B.; Guvench, O.; Hills, R.D. Coarse grain lipid-protein molecular interactions and diffusion with MsbA flippase (2012), Proteins, 80, 2178-2190.
[Zhang 2016] Zhang, C.; Chen, X.; Stephanopoulos, G.; Too, H.P. Efflux transporter engineering markedly improves amorphadiene production in Escherichia coli (2016), Biotechnol. Bioeng., 113, 1755-1763 .
[Hicks 2018] Hicks, G.; Jia, Z. Structural basis for the lipopolysaccharide export activity of the bacterial lipopolysaccharide transport system (2018), Int. J. Mol. Sci., 19, E2680 .
[Bos 2011] Bos, M.P.; Tommassen, J. The LptD chaperone LptE is not directly involved in lipopolysaccharide transport in Neisseria meningitidis (2011), J. Biol. Chem., 286, 28688-28696 .
[Sherman 2014] Sherman, D.J.; Lazarus, M.B.; Murphy, L.; Liu, C.; Walker, S.; Ruiz, N.; Kahne, D. Decoupling catalytic activity from biological function of the ATPase that powers lipopolysaccharide transport (2014), Proc. Natl. Acad. Sci. USA, 111, 4982-4987 .
[Verma 2022] Verma, V.; Wang, L.; Labadie, S.; Liang, J.; Sellers, B.; Wang, J.; Dong, L.; Wang, Q.; Zhang, S.; Xu, Z.; Zhang, Y.; Niu, Y.; Wang, X.; Wai, J.; Koehler, M.; Hu, H.; Alexander, M.; Nishiyama, M.; Miu, A.; Xu, Y.; Pang, J.; Katakam, A.; Reichelt, M.; Austin, C.D.; Ho, H.; Payandeh, J.; Koth, C.M. Discovery of inhibitors of the lipopolysaccharide transporter MsbA From a screening hit to potent wild-type Gram-negative activity (2022), J. Med. Chem., 65, 4085-4120.